Cocaine
Sus scrofa, Comparative Toxicogenomics Database, MeSH D003042

Cocaine results in increased expression of protein:
- EDN1 (PMID 9714087)

Interactions in context:
- 1,3-ditolylguanidine inhibits the reaction [Cocaine results in increased expression of EDN1 protein] (PMID 9714087)
- Haloperidol inhibits the reaction [Cocaine results in increased expression of EDN1 protein] (PMID 9714087)
